Ligand: OGN
Organism: Homo sapiens
Protein name: Mimecan

Receptors in cell-cell communication lists:
HLA-DRB1 (HLA class II histocompatibility antigen, DRB1 beta chain): listed by CellPhoneDB (via LIANA), NicheNet v2
ABL1 (Tyrosine-protein kinase ABL1): listed by Qiao 2014